Reaction: alpha-Kdo-(2->6)-lipid IVA (E. coli) + CMP = CMP-3-deoxy-beta-D-manno-octulosonate + lipid A disaccharide (E. coli)
Not balanced or not checked.

The same reaction in each source database:
- ModelSEED: CMP-KDO + Lipid A disaccharide = CMP + H+ + KDO-lipid IV(A)

Names: 3-deoxy-D-manno-octulosonic acid transferase

Source identifiers: ModelSEED rxn08953
MetaNetX MNXR135894
